Reaction: NADP+ + Sphinganine <-> H+ + NADPH + 3-Dehydro-D-sphinganine (SABIO-RK)
Pathways: Metabolic pathways; Sphingolipid metabolism
KEGG Reaction: R02978